Left side:
- (2E,6E,10E,14E)-geranylfarnesyl diphosphate [all-trans-pentaprenyl diphosphate(3−)]: CHEBI:57907; formula C25H41O7P2, charge -3; SMILES CC(C)=CCC/C(C)=C/CC/C(C)=C/CC/C(C)=C/CC/C(C)=C/COP(=O)([O-])OP(=O)([O-])[O-]
Right side:
- quiannulatene: CHEBI:167518; formula C25H40, charge 0; SMILES CC1=C2C[C@]3(C)CC[C@@H](C(C)C)[C@H]3C[C@@H]2[C@@]23CC[C@@H](C)[C@@H]2CC[C@@]13C
- diphosphate [diphosphate(3−)]: CHEBI:33019; formula HO7P2, charge -3; SMILES O=P([O-])([O-])OP(=O)([O-])O
Reaction SMILES (left to right): CC(C)=CCC/C(C)=C/CC/C(C)=C/CC/C(C)=C/CC/C(C)=C/COP(=O)([O-])OP(=O)([O-])[O-]>>[H][C@]12C[C@]3([H])[C@H](C(C)C)CC[C@@]3(C)CC1=C(C)[C@]1(C)CC[C@@]3([H])[C@H](C)CC[C@@]213.O=P([O-])([O-])OP(=O)([O-])O
Status: approved, chemically balanced.

Enzymes curated in Swiss-Prot (1 proteins, 1 organisms):
- Emericella variicolor (Aspergillus stellatus): EvQS, Quiannulatene synthase (A0A1Y1C7Q5; physiological direction left-to-right; experimental; PMID:27447198)

Literature: PMID:27447198

These participants make up RHEA:66864: (2E,6E,10E,14E)-geranylfarnesyl diphosphate = quiannulatene + diphosphate
